Anks6-Bicc1 complex
Mammalia, CORUM

Functions: kidney development; cilium
Cell line: HEK 293T cells
Purification: coimmunoprecipitation
Reference: PMID 25671767

Subunits (2):
- Bicc1: Protein bicaudal C homolog 1
- Anks6: Ankyrin repeat and SAM domain-containing protein 6
